2-methylaconitate isomerase
KEGG ortholog K09788
Symbol: prpF
EC: 5.3.3.-

## Reactions catalysed
  2-Methyl-trans-aconitate <=> (Z)-But-2-ene-1,2,3-tricarboxylate (R11264)

## Pathways
  Propanoate metabolism (map00640)
  Metabolic pathways (map01100)
  Microbial metabolism in diverse environments (map01120)
  Carbon metabolism (map01200)

## Modules
  Methylcitrate cycle (M00982)

## Genes in model organisms
  Pseudomonas aeruginosa PAO1: PA0793

## Cross-references
  COG: COG2828

## References
  Garvey GS et al. The three-dimensional crystal structure of the PrpF protein of Shewanella oneidensis complexed with trans-aconitate: insights into its biological function. Protein Sci 16:1274-84 (2007) doi:10.1110/ps.072801907
